Acetyl-CoA biosynthesis in Acaryochloris marina (strain MBIC 11017)

Class: Metabolic intermediate biosynthesis

Sub-pathway: acetyl-CoA from acetate
Step 1 of 2: Acetate kinase, gene ackA (AM1_0445), UniProt B0CB11, EC 2.7.2.1
  acetate + ATP = acetyl phosphate + ADP [RHEA:11352]
  Cofactors: Mg(2+), Mn(2+)
  Location: Cytoplasm
  Function: Catalyzes the formation of acetyl phosphate from acetate and ATP. Can also catalyze the reverse reaction.
  Evidence for the pathway: by sequence model
